CTPS1 (Homo sapiens): relations recorded in KEGG
Pathway Commons derived these pairs by rule from the database's reactions. Any PMIDs belong to those reactions, and may not test the pair.

CTPS1 catalyses a step that follows the step catalysed by AOC1 [PMID 2051998, 3111885, 8920635, 9119395, 9131641, 9653080 and 7 more]; DDO; GMPR [PMID 8188226, 12009299]; GMPR2 [PMID 8188226, 12009299]; KYAT3; NIT2.